zbtb4 (ZFIN:ZDB-GENE-100318-5)
GO-CAM causal activity model. Organism: Danio rerio.

Annotated activities:
- zbtb4 has DNA-binding transcription factor activity; input wnt8a [physical interaction: PMID 20978132]
- zbtb4 acts causally upstream of or within dorsal/ventral pattern formation [mutant phenotype: PMID 20978132]
- zbtb4 acts causally upstream of or within mediolateral intercalation [mutant phenotype: PMID 20978132]
- zbtb4 acts causally upstream of or within regulation of gene expression [mutant phenotype: PMID 20978132]
- zbtb4 acts causally upstream of or within anterior/posterior pattern specification [direct assay: PMID 20978132]
- zbtb4 acts causally upstream of or within dorsal convergence [mutant phenotype: PMID 20978132]
- zbtb4 acts causally upstream of or within regulation of DNA-templated transcription [mutant phenotype: PMID 22473868]
- zbtb4 has sequence-specific DNA binding [direct assay: PMID 20978132]
Other statements:
- zbtb4 (located in nucleus) [direct assay: PMID 20978132]